MNXR171761: reaction in the MetaNetX namespace

Reaction: a monoacyl-sn-glycero-3-phosphoethanolamine + CoA = an acyl-CoA + sn-glycero-3-phosphoethanolamine
Not balanced or not checked.

The same reaction in each source database:
- Rhea 62108: sn-glycero-3-phosphoethanolamine + an acyl-CoA = a monoacyl-sn-glycero-3-phosphoethanolamine + CoA
